3-phytyl-1,4-naphtoquinol (cpd23602) in ModelSEED biochemistry

formula C30H46O2, charge 0, mass 440.0; SMILES C/C(=C\Cc1cc(O)c2ccccc2c1O)CCC[C@H](C)CCC[C@H](C)CCCC(C)C; InChIKey AEFNZGGBWOQYID-KQPZCCJBSA-N

Synonyms: 2-[(2E,7R,11R)-3,7,11,15-tetramethylhexadec-2-en-1-yl]naphthalene-1,4-diol; 2-phytyl-1,4-naphthoquinol; 2-phytylnaphthalene-1,4-diol; demethylphylloquinol

MetaCyc CPD-12830; ChEBI 87844

Formed in:
- H+ + 1-4-Dihydroxy-2-naphthoate + Phytyl diphosphate => CO2 + PPi + 3-phytyl-1,4-naphtoquinol (rxn24310, EC 2.5.1.-)
- Quinate + Demethylphylloquinone <=> 5-Dehydroquinate + 3-phytyl-1,4-naphtoquinol (rxn35595, EC 1.1.5.8)
- H+ + Demethylphylloquinone + Reduced nicotinamide riboside <=> N-Ribosylnicotinamide + 3-phytyl-1,4-naphtoquinol (rxn35611, EC 1.10.99.2)
- H2O + Phenylacetyl-CoA + 2 Demethylphylloquinone <=> Phenylglyoxylyl-CoA + 2 3-phytyl-1,4-naphtoquinol (rxn35638, EC 1.17.5.1)
- 2 H2S2O3 + Demethylphylloquinone <=> Tetrathionate + 3-phytyl-1,4-naphtoquinol (rxn35654, EC 1.8.5.2)
- L-Malate + Demethylphylloquinone <=> Oxaloacetate + 3-phytyl-1,4-naphtoquinol (rxn36760, EC 1.1.5.4)
- NADPH + H+ + Demethylphylloquinone <=> NADP + 3-phytyl-1,4-naphtoquinol (rxn36826, EC 1.6.5.12, 1.6.5.2)
- NADH + H+ + Demethylphylloquinone <=> NAD + 3-phytyl-1,4-naphtoquinol (rxn36827, EC 1.6.5.2)
- Shikimate + Demethylphylloquinone <=> 3-Dehydroshikimate + 3-phytyl-1,4-naphtoquinol (rxn37550, EC 1.1.5.8)
- Glycerol-3-phosphate + Demethylphylloquinone <=> Glycerone-phosphate + 3-phytyl-1,4-naphtoquinol (rxn37632, EC 1.1.5.3)
Consumed in:
- S-Adenosyl-L-methionine + 3-phytyl-1,4-naphtoquinol <=> S-Adenosyl-homocysteine + H+ + Phytonadiol (rxn24312, EC 2.1.1.329)
- O2 + Methane + 3-phytyl-1,4-naphtoquinol => H2O + Methanol + Demethylphylloquinone (rxn37116, EC 1.14.18.3)